Organism: Mesomycoplasma hyopneumoniae (strain 232) (Mycoplasma hyopneumoniae)

Member: Probable serine hydroxymethyltransferase, gene glyA (mhp154), UniProt Q601P7, EC 2.1.2.1
  (6R)-5,10-methylene-5,6,7,8-tetrahydrofolate + glycine + H2O = (6S)-5,6,7,8-tetrahydrofolate + L-serine [RHEA:15481]
  Cofactors: pyridoxal 5'-phosphate
  Location: Cytoplasm
  Evidence for the pathway: by sequence model

Pathway: tetrahydrofolate interconversion (one-carbon metabolism) in Mesomycoplasma hyopneumoniae (strain 232) (Mycoplasma hyopneumoniae).
